Organism: Streptomyces coelicolor (strain ATCC BAA-471 / A3(2) / M145)

Member: Flavin-dependent thymidylate synthase, gene thyX (SCO5743), UniProt O86840, EC 2.1.1.148
  dUMP + (6R)-5,10-methylene-5,6,7,8-tetrahydrofolate + NADPH + H(+) = dTMP + (6S)-5,6,7,8-tetrahydrofolate + NADP(+) [RHEA:29043]
  Cofactors: FAD
  Function: Catalyzes the reductive methylation of 2'-deoxyuridine-5'-monophosphate (dUMP) to 2'-deoxythymidine-5'-monophosphate (dTMP) while utilizing 5,10-methylenetetrahydrofolate (mTHF) as the methyl donor, and NADPH and FADH(2) as the reductant.
  Evidence for the pathway: by sequence model

Pathway: dTTP biosynthesis (pyrimidine metabolism) in Streptomyces coelicolor (strain ATCC BAA-471 / A3(2) / M145).
